trans-zeatin biosynthesis

15 reactions in ModelSEED biochemistry, ordered through shared intermediates.

1. 2-Isopentenyl-diphosphate:AMP delta2-isopentenyltransferase (rxn02836): AMP + DMAPP => PPi + Isopentenyl-AMP. EC 2.5.1.27
2. RXN-4308.c (rxn11693): H2O + NADPH + Isopentenyl-AMP => NADP + 3 H+ + trans-Zeatin riboside monophosphate. dG'0 -11.5 +/- 0.7 kcal/mol (eQuilibrator)
3. RXN-4314.c (rxn23925): H2O + trans-Zeatin riboside monophosphate <=> ribose-5-phosphate + Zeatin. dG'0 -3.2 +/- 0.6 kcal/mol (eQuilibrator)
4. RXN-4317.c (rxn07857): H2O + N6-Dimethylallyladenine <=> 2 H+ + Zeatin. dG'0 2.0 +/- 0.4 kcal/mol (eQuilibrator)
5. 2-Isopentenyl-diphosphate:ATP delta2-isopentenyltransferase (rxn07841): ATP + H+ + DMAPP => PPi + Isopentenyl-ATP. EC 2.5.1.-, 2.5.1.112
6. RXN-4304.c (rxn11509): H2O + NADPH + Isopentenyl-ATP => NADP + 3 H+ + trans-Zeatin riboside triphosphate. dG'0 -11.5 +/- 0.7 kcal/mol (eQuilibrator)
7. R08063 (rxn07852): H2O + trans-Zeatin riboside triphosphate => Phosphate + H+ + trans-Zeatin riboside diphosphate. dG'0 -6.7 +/- 1.5 kcal/mol (dGPredictor)
8. R08064 (rxn11694): H2O + trans-Zeatin riboside diphosphate => Phosphate + 2 H+ + trans-Zeatin riboside monophosphate. dG'0 -7.2 +/- 1.8 kcal/mol (dGPredictor)
9. 2-Isopentenyl-diphosphate:ADP delta2-isopentenyltransferase (rxn07842): ADP + H+ + DMAPP => PPi + Isopentenyl-ADP. EC 2.5.1.-, 2.5.1.112
10. RXN-4306.c (rxn07843): H2O + NADPH + Isopentenyl-ADP => NADP + 3 H+ + trans-Zeatin riboside diphosphate. dG'0 -11.5 +/- 0.7 kcal/mol (eQuilibrator)
11. N6-(delta2-isopentenyl)-adenosine 5'-monophosphate phosphoribohydrolase (rxn23924): H2O + Isopentenyl-AMP <=> ribose-5-phosphate + N6-Dimethylallyladenine. EC 3.2.2.-; dG'0 -3.2 +/- 0.6 kcal/mol (eQuilibrator)
12. unnamed reaction (rxn43465): H2O + N6-Dimethylallyladenine + Acceptor <=> Zeatin + Donor-H2
13. unnamed reaction (rxn41453): O2 + Isopentenyl-AMP + Reduced flavin <=> H2O + H+ + Flavin + trans-Zeatin riboside monophosphate
14. unnamed reaction (rxn42403): O2 + Isopentenyl-ATP + Reduced flavin <=> H2O + H+ + Flavin + trans-Zeatin riboside triphosphate
15. unnamed reaction (rxn45060): O2 + Isopentenyl-ADP + Reduced flavin <=> H2O + H+ + Flavin + trans-Zeatin riboside diphosphate

Classes: Cytokinin Biosynthesis; Plant Hormone Biosynthesis; Hormone Biosynthesis